Target: C11orf96
Organism: Homo sapiens
Identifier: Q7Z7L8
Protein name: Uncharacterized protein C11orf96

Regulation collected from pathway and interaction resources:
AR (Androgen receptor) regulates transcription of C11orf96 [HTRIdb; PMID 20610535]

Intercellular roles and location: intracellular